HBOA (cpd11410) in ModelSEED biochemistry

formula C8H7NO3, charge 0, mass 165.0; SMILES O=C1Nc2ccccc2OC1O; InChIKey VMQBFYRBJKDACN-UHFFFAOYSA-N

Synonyms: 2-Hydroxy-1,4-benzoxazin-3-one; 2-hydroxy-2H-1,4-benzoxazin-3(4H)-one

KEGG C15769; MetaCyc CPD-6364; ChEBI 63559

Formed in:
- NADPH + O2 + H+ + Dioxindole => H2O + NADP + HBOA (rxn05131, EC 1.14.13.139)
- O2 + H+ + Dioxindole + NADH-P-OR-NOP <=> H2O + HBOA + NAD-P-OR-NOP (rxn24190, EC 1.14.13.139)
- NADH + O2 + H+ + Dioxindole => H2O + NAD + HBOA (rxn37273, EC 1.14.13.139)
- O2 + Dioxindole + Reduced flavin <=> H2O + H+ + HBOA + Flavin (rxn45293, EC 1.14.14.109)
- O2 + Dioxindole + reduced [NADPH--hemoprotein reductase] <=> H2O + H+ + HBOA + oxidized [NADPH--hemoprotein reductase] (rxn50036)
Consumed in:
- NADPH + O2 + H+ + HBOA => H2O + NADP + DIBOA (rxn05132, EC 1.14.13.140)
- O2 + H+ + HBOA + NADH-P-OR-NOP <=> H2O + DIBOA + NAD-P-OR-NOP (rxn24192, EC 1.14.13.140)
- NADH + O2 + H+ + HBOA => H2O + NAD + DIBOA (rxn37274, EC 1.14.13.140)
- O2 + HBOA + Reduced flavin <=> H2O + H+ + DIBOA + Flavin (rxn42737, EC 1.14.14.110)
- O2 + HBOA + reduced [NADPH--hemoprotein reductase] <=> H2O + H+ + DIBOA + oxidized [NADPH--hemoprotein reductase] (rxn50037)